A human disease entry

## Genes
- (CIDX/IMD6) IL2RG (interleukin 2 receptor subunit gamma)
- (IMD9) ORAI1 (ORAI calcium release-activated calcium modulator 1)
- (IMD10) STIM1 (stromal interaction molecule 1)
- (IMD11A/11B) CARD11 (caspase recruitment domain family member 11)
- (IMD12) MALT1 (MALT1 paracaspase)
- (IMD15A/15B) IKBKB (inhibitor of nuclear factor kappa B kinase subunit beta)
- (IMD16) TNFRSF4 (TNF receptor superfamily member 4)
- (IMD17) CD3G (CD3 gamma subunit of T-cell receptor complex)
- (IMD21) GATA2 (GATA binding protein 2)
- (IMD22) LCK (LCK proto-oncogene, Src family tyrosine kinase)
- (IMD24) CTPS1 (CTP synthase 1)
- (IMD37) BCL10 (BCL10 immune signaling adaptor)
- (IMD40) DOCK2 (dedicator of cytokinesis 2)
- (IMD48) ZAP70 (zeta chain of T cell receptor associated protein kinase 70)
- (IMD50) MSN (moesin)
- (IMD55) GINS1 (GINS complex subunit 1)
- (IMD59) HYOU1 (hypoxia up-regulated 1)
- (IMD71) ARPC1B (actin related protein 2/3 complex subunit 1B)
- (IMD85) TOM1 (target of myb1 membrane trafficking protein)
- (IMD97) PIK3CG (phosphatidylinositol-4,5-bisphosphate 3-kinase catalytic subunit gamma)
- (IMD110) STK4 (serine/threonine kinase 4)
- (IMD112) MAP3K14 (mitogen-activated protein kinase kinase kinase 14)
- (IMD116) CD8A (CD8 subunit alpha)
- (IMD119) ICOSLG (inducible T cell costimulator ligand)
- (IMD120) POLD1 (DNA polymerase delta 1, catalytic subunit)
- (IMD128) COPG1 (coat protein complex I subunit gamma 1)
- (IMD131) IRF4 (interferon regulatory factor 4)
- (IMD133) ITPR3 (inositol 1,4,5-trisphosphate receptor type 3)
- (IMD135) SIT1 (signaling threshold regulating transmembrane adaptor 1)
- (CCHDG) RAG1 (recombination activating 1)
- (CCHDG) RAG2 (recombination activating 2)

## Pathways
- Calcium signaling pathway (hsa04020)
- PI3K-Akt signaling pathway (hsa04151)
- T cell receptor signaling pathway (hsa04660)
- IGSF CAM signaling (hsa04517)
- Cadherin signaling (hsa04519)

## Networks
- DNA replication (nt06509)
- TNF signaling (nt06516)
- JAK-STAT signaling (nt06518)
- Calcium signaling (nt06528)
- PI3K signaling (nt06530)
- TCR/BCR signaling (nt06537)
- IgSF CAM signaling (nt06546)
- Cadherin signaling (nt06549)
- Lysosome biogenesis (nt06550)

Name of this disease: Combined immunodeficiency
KEGG disease H00093
Category: Primary immunodeficiency

The term combined immunodeficiency (CID) is used to distinguish patients with low, but not absent, T-cell function from those with severe CID (SCID) characterized by profound deficiencies of T- and B-cell (and sometimes NK- cell) function. Hyper-IgM syndrome (HIM) represents a group of distinct entities characterized by defective normal or elevated IgM in the presence of diminished IgG and IgA levels. The genetic anomaly in X-linked hyper-IgM syndrome has been mapped to Xq26, and resides in mutations of the CD40 ligand gene. ZAP-70 deficiency is inherited in an autosomal recessive manner. Recurrent and opportunistic infections occur within the first year of life. The mutations in genes responsible for CRAC channel function, ORAI1 and STIM1, cause the defect in Ca2+ influx.

## Parent group
- Disorders of adaptive immunity
- Primary immunodeficiency disease

## Subgroups
- Bare lymphocyte syndrome type 1
- Bare lymphocyte syndrome type 2
- Immunodeficiency with hyper-IgM
- Combined cellular and humoral deficiencies and multiple granulomas (CCHDG)

## Classification
- Human diseases in ICD-11 classification > 04 Diseases of the immune system > Primary immunodeficiencies > 4A01  Primary immunodeficiencies due to disorders of adaptive immunity
- Pathway-based classification of diseases > Replication, repair and transcription > nt06509  DNA replication
- Pathway-based classification of diseases > Signal transduction > nt06530  PI3K signaling
- Pathway-based classification of diseases > Signal transduction > nt06518  JAK-STAT signaling
- Pathway-based classification of diseases > Signal transduction > nt06516  TNF signaling
- Pathway-based classification of diseases > Signal transduction > nt06528  Calcium signaling
- Pathway-based classification of diseases > Cellular processes > nt06546  IgSF CAM signaling
- Pathway-based classification of diseases > Cellular processes > nt06549  Cadherin signaling
- Pathway-based classification of diseases > Cellular processes > nt06550  Lysosome biogenesis
- Pathway-based classification of diseases > Immune system > nt06537  TCR/BCR signaling

## Cross-references
- ICD-11: 4A01.1
- MeSH: D053632
- OMIM: 312863 612782 612783 615206 617638 615468 618204 615592 615593 615607 614172 615758 615897 616098 616433 269840 300988 617827 233600 617718 619510 619802 614868 620449 608957 620825 620836 620983 621097 621254 621699 233650

## References
- Kumar A et al. Current perspectives on primary immunodeficiency diseases. Clin Dev Immunol 13:223-59 (2006) doi:10.1080/17402520600800705
- Ten RM. Primary immunodeficiencies. Mayo Clin Proc 73:865-72 (1998) PMID:9737224
- Lim MS and Elenitoba-Johnson KS. The molecular pathology of primary immunodeficiencies. J Mol Diagn 6:59-83 (2004) doi:10.1016/S1525-1578(10)60493-X
- Morra M et al. Genetic diagnosis of primary immune deficiencies. Immunol Allergy Clin North Am 28:387-412, x (2008) doi:10.1016/j.iac.2008.01.004
- Geha RS et al. Primary immunodeficiency diseases: an update from the International Union of Immunological Societies Primary Immunodeficiency Diseases Classification Committee. J Allergy Clin Immunol 120:776-94 (2007) doi:10.1016/j.jaci.2007.08.053
- Notarangelo LD et al. Primary immunodeficiencies: 2009 update. J Allergy Clin Immunol 124:1161-78 (2009) PMID:20004777 [CD40LG, CD40, CD3G, CD8A, ZAP70]
- Schmalstieg FC et al. Missense mutation in exon 7 of the common gamma chain gene causes a moderate form of X-linked combined immunodeficiency. J Clin Invest 95:1169-73 (1995) PMID:7883965 [IMD6]
- Feske S et al. Immunodeficiency due to mutations in ORAI1 and STIM1. Clin Immunol 135:169-82 (2010) PMID:20189884 [IMD9 IMD10]
- Stepensky P et al. Deficiency of caspase recruitment domain family, member 11 (CARD11), causes profound combined immunodeficiency in human subjects. J Allergy Clin Immunol 131:477-85.e1 (2013) PMID:23374270 [IMD11A]
- Ma CA et al. Germline hypomorphic CARD11 mutations in severe atopic disease. Nat Genet 49:1192-1201 (2017) PMID:28628108 [IMD11B]
- Jabara HH et al. A homozygous mucosa-associated lymphoid tissue 1 (MALT1) mutation in a family with combined immunodeficiency. J Allergy Clin Immunol 132:151-8 (2013) PMID:23727036 [IMD12]
- Cardinez C et al. Gain-of-function IKBKB mutation causes human combined immune deficiency. J Exp Med 215:2715-2724 (2018) PMID:30337470 [IMD15A]
- Pannicke U et al. Deficiency of innate and acquired immunity caused by an IKBKB mutation. N Engl J Med 369:2504-14 (2013) PMID:24369075 [IMD15B]
- Webb GJ et al. OX40, OX40L and Autoimmunity: a Comprehensive Review. Clin Rev Allergy Immunol 50:312-32 (2016) PMID:26215166 [IMD16]
- Recio MJ et al. Differential biological role of CD3 chains revealed by human immunodeficiencies. J Immunol 178:2556-64 (2007) PMID:17277165 [IMD17]
- Hsu AP et al. Mutations in GATA2 are associated with the autosomal dominant and sporadic monocytopenia and mycobacterial infection (MonoMAC) syndrome. Blood 118:2653-5 (2011) PMID:21670465 [IMD21]
- Hauck F et al. Primary T-cell immunodeficiency with immunodysregulation caused by autosomal recessive LCK deficiency. J Allergy Clin Immunol 130:1144-1152.e11 (2012) PMID:22985903 [IMD22]
- Martin E et al. CTP synthase 1 deficiency in humans reveals its central role in lymphocyte proliferation. Nature 510:288-92 (2014) PMID:24870241 [IMD24]
- Torres JM et al. Inherited BCL10 deficiency impairs hematopoietic and nonhematopoietic immunity. J Clin Invest 124:5239-48 (2014) PMID:25365219 [IMD37]
- Dobbs K et al. Inherited DOCK2 Deficiency in Patients with Early-Onset Invasive Infections. N Engl J Med 372:2409-22 (2015) PMID:26083206 [IMD40]
- Elder ME et al. Human severe combined immunodeficiency due to a defect in ZAP-70, a T cell tyrosine kinase. Science 264:1596-9 (1994) PMID:8202712 [IMD48]
- Lagresle-Peyrou C et al. X-linked primary immunodeficiency associated with hemizygous mutations in the moesin (MSN) gene. J Allergy Clin Immunol 138:1681-1689.e8 (2016) PMID:27405666 [IMD50]
- Cottineau J et al. Inherited GINS1 deficiency underlies growth retardation along with neutropenia and NK cell deficiency. J Clin Invest 127:1991-2006 (2017) PMID:28414293 [IMD55]
- Haapaniemi EM et al. Combined immunodeficiency and hypoglycemia associated with mutations in hypoxia upregulated 1. J Allergy Clin Immunol 139:1391-1393.e11 (2017) PMID:27913302 [IMD59]
- Brigida I et al. T-cell defects in patients with ARPC1B germline mutations account for combined immunodeficiency. Blood 132:2362-2374 (2018) PMID:30254128 [IMD71]
- Keskitalo S et al. Dominant TOM1 mutation associated with combined immunodeficiency and autoimmune disease. NPJ Genom Med 4:14 (2019) PMID:31263572 [IMD85]
- Thian M et al. Germline biallelic PIK3CG mutations in a multifaceted immunodeficiency with immune dysregulation. Haematologica 105:e488 (2020) PMID:33054089 [IMD97]
- Nehme NT et al. MST1 mutations in autosomal recessive primary immunodeficiency characterized by defective naive T-cell survival. Blood 119:3458-68 (2012) PMID:22174160 [IMD110]
- Schlechter N et al. Exome Sequencing Identifies a Novel MAP3K14 Mutation in Recessive Atypical Combined Immunodeficiency. Front Immunol 8:1624 (2017) PMID:29230214 [IMD112]
- de la Calle-Martin O et al. Familial CD8 deficiency due to a mutation in the CD8 alpha gene. J Clin Invest 108:117-23 (2001) PMID:11435463 [IMD116]
- Roussel L et al. Loss of human ICOSL results in combined immunodeficiency. J Exp Med 215:3151-3164 (2018) PMID:30498080 [IMD119]
- Conde CD et al. Polymerase delta deficiency causes syndromic immunodeficiency with replicative stress. J Clin Invest 129:4194-4206 (2019) PMID:31449058 [IMD120]
- Bainter W et al. Combined immunodeficiency due to a mutation in the gamma1 subunit of the coat protein I complex. J Clin Invest 131:140494 (2021) PMID:33529166 [IMD128]
- Bravo Garcia-Morato M et al. New human combined immunodeficiency caused by interferon regulatory factor 4 (IRF4) deficiency inherited by uniparental isodisomy. J Allergy Clin Immunol 141:1924-1927.e18 (2018) PMID:29408330 [IMD131]
- Blanco E et al. Dominant negative variants in ITPR3 impair T cell Ca2+ dynamics causing combined immunodeficiency. J Exp Med 222:277095 (2025) PMID:39560673 [IMD133]
- Chen P et al. Homozygous loss-of-function mutation in SIT1 leads to combined immunodeficiency due to dysregulated T-cell receptor signaling. J Allergy Clin Immunol 158:582-597 (2026) PMID:42128181 [IMD135]
- De Ravin SS et al. Hypomorphic Rag mutations can cause destructive midline granulomatous disease. Blood 116:1263-71 (2010) PMID:20489056 [CCHDG]
